AP2A2 (adaptor-related protein complex 2, alpha 2 subunit)
Signalling relations curated in SPIKE. Organism: Homo sapiens.

- Interacts with: AP2M1 (IP) [PMID 16713569]; SMAD1 (IP) [PMID 15231748, 16189514]; HTT (IP) [PMID 16713569]; AP2B1 (IP) [PMID 16189514]; SHC1 (IP) [PMID 16713569]